# Cholane acid conjugates

SwissLipids class SLM:000501309.
Parent class: Cholane derivatives
ChEBI: CHEBI:131879 
Lipid structures in the class: 23